MNXR138790: Raffinose fructohydrolase

Reaction: melibiose + Beta-D-fructose (MNXM729618) = raffinose (MNXM1108339) + H2O (WATER)
Not balanced or not checked.
Compounds:
- melibiose (named as in the source reaction)
- Beta-D-fructose (MNXM729618; biggM:fru_B)
- raffinose (MNXM1108339; chebi:16634), C18H32O16, charge 0, SMILES OC[C@H]1O[C@H](OC[C@H]2O[C@H](O[C@]3(CO)O[C@H](CO)[C@@H](O)[C@@H]3O)[C@H](O)[C@@H](O)[C@@H]2O)[C@H](O)[C@@H](O)[C@H]1O
- H2O (WATER; mnx:WATER), H2O, charge 0, SMILES [H]O[H]

The same reaction in each source database:
- BiGG RFH (Raffinose fructohydrolase): Beta-D-fructose + Melibiose C12H22O11 = H2O H2O + Raffinose C18H32O16
